Pathway: glycolysis
Organism: Trypanoplasma borreli

Class: Carbohydrate degradation

Sub-pathway: D-glyceraldehyde 3-phosphate and glycerone phosphate from D-glucose
Step 3 of 4: ATP-dependent 6-phosphofructokinase, gene pfk, UniProt Q8WPP2, EC 2.7.1.11
  beta-D-fructose 6-phosphate + ATP = beta-D-fructose 1,6-bisphosphate + ADP + H(+) [RHEA:16109]
  Cofactors: Mg(2+)
  Regulation: Allosterically activated by AMP.
  Location: Glycosome
  Evidence for the pathway: by sequence model

Sub-pathway: pyruvate from D-glyceraldehyde 3-phosphate
Step 5 of 5: Pyruvate kinase, gene PYK, UniProt Q27788, EC 2.7.1.40
  pyruvate + ATP = phosphoenolpyruvate + ADP + H(+) [RHEA:18157]
  Cofactors: Mg(2+), K(+)
